# Ganglioside GT2(d18:0)

SwissLipids class SLM:000758614.
Synonyms: N-acetyl-beta-D-galactosaminyl-(1->4)-[N-acetyl-alpha-neuraminosyl-(2->8)-N-acetyl-alpha-neuraminosyl-(2->8)-N-acetyl-alpha-neuraminosyl-(2->3)]-beta-D-galactosyl-(1->4)-beta-D-glucosyl-(1<->1')-ceramide(d18:0)(3-)
Parent class: Ganglioside GT2
Formula: C72H119N5O42R
SMILES: [C@@H]1([C@@H]([C@H]([C@@H](O)[C@H](O1)CO)O)NC(C)=O)O[C@@H]2[C@H](O[C@]3(O[C@]([C@@H]([C@H](C3)O)NC(C)=O)([C@@H]([C@H](O[C@]4(O[C@]([C@@H]([C@H](C4)O)NC(C)=O)([C@@H]([C@@H](CO)O[C@]5(O[C@]([C@@H]([C@H](C5)O)NC(C)=O)([C@@H]([C@@H](CO)O)O)[H])C(=O)[O-])O)[H])C(=O)[O-])CO)O)[H])C(=O)[O-])[C@H]([C@H](O[C@@H]6[C@H](O[C@@H](OC[C@@H]([C@@H](CCCCCCCCCCCCCCC)O)NC(=O)*)[C@@H]([C@H]6O)O)CO)O[C@@H]2CO)O
ChEBI: CHEBI:141749
Lipid structures in the class: 85